SynGO synapse annotation of Napa
Organism: Rattus norvegicus
Type: Gene Ontology causal activity model
Rationale: SNAP= soluble N-ethylmaleimide fusion protein attachment protein. Subcellular fractionation and Western Blot with an isoform-specific antibody against alpha-SNAP indicates that alpha-SNAP is present in membrane and soluble fractions of synaptosomes (Fig.3). Immunohistochemical analysis indicates the presence of alphaSNAP in cell bodies of neuron and glia and in synapse-rich areas in some brain regions (e.g. hippocampal mossy fiber terminals (Fig. 4). Pre-embedding electron microscopy of tissue sections and crude synaptic membranes indicates the presence of diffuse alpha-SNAP immunoreactivity in both pre- and postsynaptic regions (Fig.6), often close to synaptic vesicles (e.g. Fig.5A, in the NMJ). Isoform-specific anti-SNAP antibodies were raised to the sequences:(C)LRIKKTIQGDEEDLR (anti-α-SNAP, residues 281-295 of α-SNAP). Immunoblotting analysis demonstrates the specificity of the antibody (Fig.1) 6/6/2017 Pim - More specific annotation to f.i. "postsynaptic density" discussed in similar instances but disregarded by Brose lab. Annotation to "postynapse" is allowed therefore.. Experimental description: Subcellular fractions of rat brain homogenate were prepared according to procedures originally described by...
Gene products: Napa

Annotated activities:
1. activity of Napa [PMID 11718992]
   occurs in: postsynapse (part of brain) [PMID 11718992]